Harnessing photochemical internalization with dual degradable nanoparticles for combinatorial photo–chemotherapy
Harnessing photochemical internalization with dual degradable nanoparticles for combinatorial photo–chemotherapy. George Pasparakis, et al. Nat Commun. 2014 Apr 7;5:3623. PMC3988806, F5

The proposed mechanism of action involves the cellular uptake of the drug-loaded NPs followed by synergistic photo–chemo-degradation, which leads to enhanced drug liberation and endosome photo-disruption via HP activation and hydrophobization; cell death is augmented by the combination of the CPT-topoisomerase I interaction and the phototoxic pathway via ROS accumulation in the cytoplasm.
